Proto-oncogene tyrosine-protein kinase Src (SRC, UniProt P12931)

Organism: Homo sapiens
EC: 2.7.10.2

Function
ATP + a [protein]-L-tyrosine = ADP + a [protein]-L-tyrosine phosphate

Reactions it takes part in
[Estrogen receptor:Estrogen:Proline-, glutamic acid- and leucine-rich protein 1 (PELP1)] => Proto-oncogene tyrosine-protein kinase Src
Proto-oncogene tyrosine-protein kinase Src => [Estrogen receptor:Estrogen:Proline-, glutamic acid- and leucine-rich protein 1 (PELP1):Proto-oncogene tyrosine-protein kinase Src]
[Estrogen receptor:Estrogen:Proline-, glutamic acid- and leucine-rich protein 1 (PELP1):Proto-oncogene tyrosine-protein kinase Src] => ERK1, ERK2

Regulation
Guanine nucleotide-binding protein gamma-beta activates (+) Proto-oncogene tyrosine-protein kinase Src
Proto-oncogene tyrosine-protein kinase Src activates (+) SHC-transforming protein 1
Proto-oncogene tyrosine-protein kinase Src activates (+) SHC-transforming protein 1 with phosphorylation
Proto-oncogene tyrosine-protein kinase Src activates (+) Cell division control protein 42 homolog
Focal adhesion kinase 1 activates (+) Proto-oncogene tyrosine-protein kinase Src
Proto-oncogene tyrosine-protein kinase Src activates (+) Src substrate cortactin